A KEGG ortholog group

[Reactions catalysed]
Penicillin N + 2-Oxoglutarate + Oxygen <=> Deacetoxycephalosporin C + Succinate + CO2 + H2O (R05301)

[Pathways]
Penicillin and cephalosporin biosynthesis (map00311)
Metabolic pathways (map01100)
Biosynthesis of secondary metabolites (map01110)

[Modules]
Cephamycin C biosynthesis, aminoadipate + cycteine + valine => cephamycin C (M00673)

[Functional classification]
KEGG Orthology (KO) > Brite Hierarchies > Protein families: metabolism > Polyketide biosynthesis proteins
Enzymes > 1. Oxidoreductases > 1.14  Acting on paired donors, with incorporation or reduction of molecular oxygen > 1.14.20  With 2-oxoglutarate as one donor, and the other dehydrogenated > 1.14.20.1  this ortholog
Polyketide biosynthesis proteins > Nonribosomal peptide tailoring proteins > Others

The ortholog described above: deacetoxycephalosporin-C synthase
KEGG ortholog K12744
Symbol: cefE
EC: 1.14.20.1

[Cross-references]
GO: 0050599

[References]
Kovacevic S et al. Cloning, characterization, and expression in Escherichia coli of the Streptomyces clavuligerus gene encoding deacetoxycephalosporin C synthetase. J Bacteriol 171:754-60 (1989) PMID:2644235
